Pathway figure: Involvement of optineurin in nuclear factor kappa B (NFKB) signaling
Paper: Dysfunction of Optineurin in Amyotrophic Lateral Sclerosis and Glaucoma. Reka P. Toth, et al. Front Immunol. 2018;9:1017. PMC5974248, F3
Candidate Homo sapiens genes, from OCR of the figure and alias matching: MYD88, IRAK1, IRAK4, OPTN, TRAF6, TBK1, IRF3, IRF7

Caption: Involvement of optineurin in nuclear factor kappa B (NF-κB) signaling. Upon Toll-like receptor (TLR) signaling the NF-κB pathway is activated, leading to expression of inflammatory cytokines. This is mediated via interleukin-1 receptor-associated kinases (IRAKs) and TRAF. NEMO binds to the I kappa B (IKB) complex, leading to its phosphorylation and consequent degradation, and translocation of p50/p65 to the nucleus. NEMO also interacts with receptor-interacting protein (RIP) and trans-activating transcriptional regulatory protein of HTLV-1 (TAX1). Overexpression of wild-type or ALS mutant optineurin blocks NF-κB activation. Depletion of optineurin or overexpression of the glaucoma mutants leads to failure to inhibit NF-κB, leading to activation of this pathway. Optineurin binds to TAX1, blocking its interaction with NEMO and further inhibiting the pathway. Interferon regulatory factors are activated during TLR activation. IRF3 and IRF7 activation is mediated by TBK-1, and TBK-1 undergoes phosphorylation and ubiquitination during its activation. Optineurin binds to TBK-1, targeting it to CYLD, which inhibits its enzymatic activity. Abbreviations: OPTN−: optineurin depletion, OPTN+: optineurin overexpression, OPTN ALS: ALS mutant optineurin, OPTN Glaucoma: glaucoma mutant optineurin.
